Niveusin C
KEGG compound C09517

Properties
- Formula: C20H26O7
- Exact mass: 378.1679
- Mol weight: 378.42

Classification
- Phytochemical compounds > Terpenoids > Sesquiterpenoids (C15) > Germacrenes

Cross-references
- CAS: 75680-27-2
- PubChem: 11708
- KNApSAcK: C00003338
- NIKKAJI: J11.300J
